Glyceraldehyde 3-Phosphate
Rattus norvegicus, Comparative Toxicogenomics Database, MeSH D005986

Effects on cell and tissue processes:
- 5-((6-chloro-5-(1-methylindol-5-yl)-1H-benzimidazol-2-yl)oxy)-2-methylbenzoic acid inhibits the reaction [[[Glucose co-treated with S 4048] results in increased glyceraldehyde-3-phosphate metabolic process] which results in increased abundance of Glyceraldehyde 3-Phosphate metabolite], in Liver, Hepatocytes, Cells, Cultured (PMID 31974165)
- Adenosine Monophosphate analog inhibits the reaction [[[Glucose co-treated with S 4048] results in increased glyceraldehyde-3-phosphate metabolic process] which results in increased abundance of Glyceraldehyde 3-Phosphate metabolite], in Liver, Hepatocytes, Cells, Cultured (PMID 31974165)
- [[Glucose co-treated with S 4048] results in increased glyceraldehyde-3-phosphate metabolic process] which results in increased abundance of Glyceraldehyde 3-Phosphate metabolite, in Liver, Hepatocytes, Cells, Cultured (PMID 31974165)
- Metformin promotes the reaction [[[Glucose co-treated with S 4048] results in increased glyceraldehyde-3-phosphate metabolic process] which results in increased abundance of Glyceraldehyde 3-Phosphate metabolite], in Liver, Hepatocytes, Cells, Cultured (PMID 31974165)
- 4-hydroxy-3-(4-(2-hydroxyphenyl)phenyl)-6-oxo-7H-thieno(2,3-b)pyridine-5-carbonitrile inhibits the reaction [[[Glucose co-treated with S 4048] results in increased positive regulation of glycolytic process] which results in increased abundance of Glyceraldehyde 3-Phosphate metabolite], in Liver, Hepatocytes, Cells, Cultured (PMID 31974165)
- [Glucose results in increased positive regulation of glycolytic process] which results in increased abundance of Glyceraldehyde 3-Phosphate metabolite, in Liver, Hepatocytes, Cells, Cultured (PMID 31974165)
